Relations of Homo sapiens TRIM72 in Comparative Toxicogenomics Database, through Pathway Commons
This database curates links between chemicals and genes. Its gene-to-gene pairs are inferred by rule, often only because both genes are linked to the same chemical, so the cited papers may not show a direct effect.

TRIM72 is affected by 3-methylcholanthrene [PMID 20348232]; MeIQx [PMID 20816883]; N-methyl-4-phenylpyridinium [PMID 24810058]; Resveratrol [PMID 23557933]; S-(1,2-dichlorovinyl)-L-cysteine [PMID 35811015]; aristolochic acid A [PMID 33212167]; arsenite(3-) [PMID 23974009]; benzo[a]pyrene [PMID 27901495]; lipopolysaccharide [PMID 35811015]; methylmercury chloride [PMID 28001369]; rotenone [PMID 29955902].
TRIM72 is in a complex with AHR.